Type: synthetic organic

Targets:
calcium/calmodulin dependent protein kinase kinase 1 [CAMKK1] (inhibitor, inhibition; pIC50 6.8; human; PMID 11867640)
calcium/calmodulin dependent protein kinase kinase 2 [CAMKK2] (inhibitor, inhibition; pIC50 7.4; human; PMID 11867640)

Ligand: STO609